Delta(7)-sterol 5(6)-desaturase
Rhea reaction RHEA:46556

Enzyme classification: EC 1.14.19.20, Delta(7)-sterol 5(6)-desaturase
Equation: lathosterol + 2 Fe(II)-[cytochrome b5] + O2 + 2 H(+) = 7-dehydrocholesterol + 2 Fe(III)-[cytochrome b5] + 2 H2O
Left side:
- lathosterol [5α-cholest-7-en-3β-ol]: CHEBI:17168; formula C27H46O, charge 0; SMILES CC(C)CCC[C@@H](C)[C@H]1CC[C@H]2C3=CC[C@H]4C[C@@H](O)CC[C@]4(C)[C@H]3CC[C@]12C
- O2 [dioxygen]: CHEBI:15379; formula O2, charge 0; SMILES O=O
- 2 x Fe(II)-[cytochrome b5]: GENERIC:10438; reactive part Fe(2+) (CHEBI:29033)
- 2 x H(+) [hydron]: CHEBI:15378; formula H, charge 1; SMILES [H+]
Right side:
- 7-dehydrocholesterol [cholesta-5,7-dien-3β-ol]: CHEBI:17759; formula C27H44O, charge 0; SMILES CC(C)CCC[C@@H](C)[C@H]1CC[C@H]2C3=CC=C4C[C@@H](O)CC[C@]4(C)[C@H]3CC[C@]12C
- 2 x Fe(III)-[cytochrome b5]: GENERIC:10439; reactive part Fe(3+) (CHEBI:29034)
- 2 x H2O [water]: CHEBI:15377; formula H2O, charge 0; SMILES O
Reaction SMILES (left to right): [H][C@@]12C/C=C3\[C@]([H])(CC[C@@]4(C)[C@@]3([H])CC[C@]4([H])[C@H](C)CCCC(C)C)[C@@]1(C)CC[C@H](O)C2.[Fe+2].[Fe+2].O=O.[H+].[H+]>>[H][C@@]12CC[C@]([H])([C@H](C)CCCC(C)C)[C@@]1(C)CC[C@@]1([H])/C2=C\C=C2\C[C@@H](O)CC[C@@]21C.[Fe+3].[Fe+3].[H]O[H].[H]O[H]
Status: approved, chemically balanced.
Gene Ontology function: GO:0050046 delta7-sterol 5(6)-desaturase activity
Cross-references: MetaCyc 1.14.21.6-RXN; KEGG R07215
Specific form of: a Delta(7)-sterol + 2 Fe(II)-[cytochrome b5] + O2 + 2 H(+) = a Delta(5),Delta(7)-sterol + 2 Fe(III)-[cytochrome b5] + 2 H2O (RHEA:54320)

Enzymes curated in Swiss-Prot (3 proteins, 3 organisms):
- Homo sapiens (Human): SC5D, Lathosterol oxidase (O75845; physiological direction left-to-right; experimental; PMID:10786622, PMID:38297129)
- Mus musculus (Mouse): Sc5d, Lathosterol oxidase (O88822; physiological direction left-to-right; by similarity)
- Rattus norvegicus (Rat): Sc5d, Lathosterol oxidase (Q9EQS5; physiological direction left-to-right; by similarity)

Literature: PMID:22982564, PMID:4019441, PMID:1864507, PMID:14189869, PMID:8561508, PMID:10651635, PMID:9056262, PMID:10786622
